Reaction: Epoxyquenosine34 tRNA (MNXM1092956) + adenine (MNXM168) + L-methionine (MNXM738804) = 7-aminomethyl-7-deazaguaninyl tRNA (MNXM1094045) + S-adenosyl-L-methionine (MNXM1363767)
Not balanced or not checked.
Compounds:
- Epoxyquenosine34 tRNA (MNXM1092956; biggM:epxqtrna)
- adenine (MNXM168; chebi:16708), C5H5N5, charge 0, SMILES NC1=C2N=CNC2=NC=N1
- L-methionine (MNXM738804; chebi:57844), C5H11NO2S, charge 0, SMILES CSCC[C@H]([NH3+])C(=O)[O-]
- 7-aminomethyl-7-deazaguaninyl tRNA (MNXM1094045; biggM:preqtrna)
- S-adenosyl-L-methionine (MNXM1363767; chebi:59789), C15H23N6O5S, charge 1, SMILES C[S+](CC[C@H]([NH3+])C(=O)[O-])C[C@H]1O[C@@H](N2C=NC3=C2N=CN=C3N)[C@H](O)[C@@H]1O

The same reaction in each source database:
- BiGG: Adenine + H+ + L-Methionine + Epoxyquenosine34 tRNA = S-Adenosyl-L-methionine + 7-aminomethyl-7-deazaguaninyl tRNA

Names: S-adenosylmethionine:tRNA ribosyltransferase-isomerase

Source identifiers: BiGG SAMTRI
MetaNetX MNXR162622
